3-methyl-branched fatty acid α-oxidation

Organisms with evidence: Homo sapiens, Rattus norvegicus
Source: MetaCyc

Steps:
1. a 3-methyl-branched 2,3,4-saturated fatty acid + coenzyme A + ATP => a 3-methyl-branched 2,3,4-saturated fatty acyl-CoA + AMP + diphosphate (EC 6.2.1.3; RXN66-469)
   enzyme: 3-methyl-branched fatty acid-CoA ligase [Homo sapiens], encoded by SLC27A2 (O14975); located in peroxisomal membrane, endoplasmic reticulum, peroxisomal lumen
   enzyme: 3-methyl-branched 2,3,4-saturated fatty acyl-CoA ligase [Rattus norvegicus], encoded by Acs1 (P18163); located in endoplasmic reticulum membrane, mitochondrion
2. a 3-methyl-branched 2,3,4-saturated fatty acyl-CoA + 2-oxoglutarate + oxygen => a 2-hydroxy-3-methyl-branched 2,3,4-saturated fatty acyl-CoA + succinate + CO2 (EC 1.14.11.-; RXN66-470)
   enzyme: 3-methyl-branched 2,3,4-saturated fatty acyl-CoA hydroxylase [Rattus norvegicus], encoded by Phyh (P57093); cofactors: Fe2+, L-ascorbate; located in peroxisome
   enzyme: 3-methyl-branched 2,3,4-saturated fatty acyl-CoA 2-hydroxylase [Homo sapiens], encoded by PHYH (O14832); cofactors: Fe2+; located in peroxisome
3. a 2-hydroxy-3-methyl-branched 2,3,4-saturated fatty acyl-CoA => a 2-methyl branched 2,3,4-saturated fatty aldehyde + formyl-CoA (EC 4.1.2.63; RXN66-471)
   enzyme: 2-hydroxy-3-methyl-branched 2,3,4-saturated fatty acyl-CoA lyase [Rattus norvegicus], encoded by Hacl1 (Q8CHM7); cofactors: thiamine diphosphate, Mg2+
   enzyme: 2-hydroxy-3-methyl-branched 2,3,4-saturated fatty acyl-CoA lyase [Homo sapiens], encoded by HACL1 (HSPC279); cofactors: thiamine diphosphate, Mg2+; located in peroxisome
4. a 2-methyl branched 2,3,4-saturated fatty aldehyde + NAD+ + H2O => a 2-methyl branched 2,3,4-saturated fatty acid + NADH + 2 H+ (EC 1.2.1.3; RXN66-472)
   enzyme: 2-methyl branched fatty aldehyde dehydrogenase [Homo sapiens], encoded by ALDH3A2 (P51648); located in peroxisomal membrane, endoplasmic reticulum
5. a 2-methyl branched 2,3,4-saturated fatty acid + coenzyme A + ATP => a 2-methyl branched 2,3,4-saturated fatty acyl-CoA + diphosphate + AMP (EC 6.2.1.3; RXN66-483)
   enzyme: 2-methyl branched fatty acid-CoA ligase [Homo sapiens], encoded by SLC27A2 (O14975); located in peroxisomal membrane, endoplasmic reticulum, peroxisomal lumen
6. H2O + formyl-CoA => H+ + formate + coenzyme A (EC 3.1.2.10; FORMYL-COA-HYDROLASE-RXN)
   no enzyme is linked to this step in the database
   follows step 3

Genes (7): SLC27A2, Acs1, Phyh, PHYH, Hacl1, HACL1, ALDH3A2

Identifier: PWY66-387
Synonyms: 3-methyl-branched fatty acid α-oxidation; β-methyl-branched fatty acid α-oxidation
Pathway class: Fatty Acid Degradation
Expected taxonomic range: Metazoa
Key reactions: 2-hydroxy-3-methyl-branched fatty acyl-CoA lyase; 3-methyl-branched fatty acyl-CoA 2-hydroxylase
